PFDN6 (prefoldin subunit 6)
Signalling relations curated in SPIKE. Organism: Homo sapiens.

Interacts with: MAP3K3 (Y2H) [PMID 14743216, 17145710]; WRAP73 (Y2H) [PMID 17145710, 17353931]